Key research achievements of intratumoral microbiota, tracing back from 1550 BC to the current era
Dissecting the intratumoral microbiome landscape in lung cancer. Yan Zhao, et al. Front Immunol. 2025;16(NA). PMC12328415, F2

Key research achievements of intratumoral microbiota, tracing back from 1550 BC to the current era. The infographic presents a historical overview of significant research milestones related to the intratumoral microbiota, tracing developments from ancient times to the present. In 1550 BC, Imhotep utilized surgical methods to induce infections within tumor swellings as a therapeutic strategy, highlighting the historical acknowledgment of the microbial impact on tumors (28). By 1200, Peregrine Laziosi experienced spontaneous tumor regression following an infection, suggesting the potential immune-mediated anti-tumor effects of infections (29). By 1750, initial immunotherapy approaches to cancer began to gain widespread recognition and acceptance, marking the early integration of immunological concepts into cancer treatment (30). In 1800, William Coley developed a vaccine to stimulate the immune system against cancer, leveraging the immune response induced by bacterial products to combat tumors (31). In 1900, Thomas Glover and Virginia Livingston-Wheeler proposed a controversial hypothesis linking bacteria to cancer etiology, though it was later discredited (32). In 1911, discoveries related to CD24 and CD22 began to elucidate their roles in immune evasion within the tumor microenvironment, with CD24 inhibiting the phagocytosis of tumor cells by macrophages and CD22 acting as a phagocytosis inhibitor in microglia (33). The successful isolation of Helicobacter pylori in 1983 and its association with gastric ulcers and subsequently with gastric cancer highlighted the definitive role of specific bacteria in cancer development (34). Most recently, in 2022, G.D. Poore and D. Nejman conducted extensive research on the microbiome across multiple cancer types, further solidifying the critical impact of microbial communities within different tumor environments 151. This progression from mere observations to detailed molecular and immunological insights marks significant advancements in the field of cancer biology and treatment. Moreover, the application prospects of CAR-T cell therapy, ferroptosis, cuproptosis, and alkaliptosis in cancer treatment are promising, as they offer novel mechanisms to target tumor cells through immune modulation, metabolic disruption, and induction of non-apoptotic cell death pathways, potentially overcoming resistance to conventional therapies (35–41). Created with BioRender.com

Possible Homo sapiens genes, matched automatically to the figure's text: WAS, AN, CD24, CD22
